RHEA:16945: aminomethyltransferase (part 1 of 2)

Enzyme classification: EC 2.1.2.10, aminomethyltransferase
Equation: N(6)-[(R)-S(8)-aminomethyldihydrolipoyl]-L-lysyl-[protein] + (6S)-5,6,7,8-tetrahydrofolate = N(6)-[(R)-dihydrolipoyl]-L-lysyl-[protein] + (6R)-5,10-methylene-5,6,7,8-tetrahydrofolate + NH4(+)
Left side:
- N(6)-[(R)-S(8)-aminomethyldihydrolipoyl]-L-lysyl-[protein]: GENERIC:10492; reactive part N(6)-[(R)-S(8)-aminomethyldihydrolipoyl]-L-lysine residue (CHEBI:83143)
- (6S)-5,6,7,8-tetrahydrofolate [(6S)-5,6,7,8-tetrahydrofolate(2−)]: CHEBI:57453; formula C19H21N7O6, charge -2; SMILES Nc1nc2c(c(=O)[nH]1)N[C@@H](CNc1ccc(C(=O)N[C@@H](CCC(=O)[O-])C(=O)[O-])cc1)CN2
Right side:
- N(6)-[(R)-dihydrolipoyl]-L-lysyl-[protein]: GENERIC:10475; reactive part N(6)-[(R)-dihydrolipoyl]-L-lysine residue (CHEBI:83100)
- (6R)-5,10-methylene-5,6,7,8-tetrahydrofolate [(6R)-5,10-methylenetetrahydrofolate(2−)]: CHEBI:15636; formula C20H21N7O6, charge -2; SMILES Nc1nc2c(c(=O)[nH]1)N1CN(c3ccc(C(=O)N[C@@H](CCC(=O)[O-])C(=O)[O-])cc3)C[C@H]1CN2
- NH4(+) [ammonium]: CHEBI:28938; formula H4N, charge 1; SMILES [NH4+]
Reaction SMILES (left to right): *N[C@@H](CCCCNC(=O)CCCC[C@@H](S)CCSC[NH3+])C(*)=O.NC1=NC2=C(N[C@@H](CNC3=CC=C(C(=O)N[C@@H](CCC(=O)[O-])C(=O)[O-])C=C3)CN2)C(=O)N1>>*N[C@@H](CCCCNC(=O)CCCC[C@@H](S)CCS)C(*)=O.[H][C@]12CNC3=C(C(=O)NC(N)=N3)N1CN(C1=CC=C(C(=O)N[C@@H](CCC(=O)[O-])C(=O)[O-])C=C1)C2.[H][N+]([H])([H])[H]
Status: approved, chemically balanced.
Gene Ontology function: GO:0004047 aminomethyltransferase activity
Cross-references: EcoCyc GCVT-RXN; MetaCyc GCVT-RXN; KEGG R04125

Enzymes curated in Swiss-Prot (334 proteins, 334 organisms):
- Gallus gallus (Chicken): AMT, Aminomethyltransferase, mitochondrial (P28337; experimental; PMID:1526969)
- Homo sapiens (Human): AMT, Aminomethyltransferase, mitochondrial (P48728; experimental; PMID:16051266)
- Acidobacterium capsulatum (strain ATCC 51196 / DSM 11244 / BCRC 80197 / JCM 7670 / NBRC 15755 / NCIMB 13165 / 161): gcvT, Aminomethyltransferase (C1F933; by sequence model)
- Aeromonas hydrophila subsp. hydrophila (strain ATCC 7966 / DSM 30187 / BCRC 13018 / CCUG 14551 / JCM 1027 / KCTC 2358 / NCIMB 9240 / NCTC 8049): gcvT, Aminomethyltransferase (A0KJ03; by sequence model)
- Aeromonas salmonicida (strain A449): gcvT, Aminomethyltransferase (A4SP35; by sequence model)
- Aeropyrum pernix (strain ATCC 700893 / DSM 11879 / JCM 9820 / NBRC 100138 / K1): gcvT, Probable aminomethyltransferase (Q9YBA2; by sequence model)
- Alcanivorax borkumensis (strain ATCC 700651 / DSM 11573 / NCIMB 13689 / SK2): gcvT, Aminomethyltransferase (Q0VLA6; by sequence model)
- Alkaliphilus metalliredigens (strain QYMF): gcvT, Aminomethyltransferase (A6TMY6; by sequence model)
- Alkaliphilus oremlandii (strain OhILAs) (Clostridium oremlandii (strain OhILAs)): gcvT, Aminomethyltransferase (A8MEG4; by sequence model)
- Alteromonas mediterranea (strain DSM 17117 / CIP 110805 / LMG 28347 / Deep ecotype): gcvT, Aminomethyltransferase (B4RSJ5; by sequence model)
- Anoxybacillus flavithermus (strain DSM 21510 / WK1): gcvT, Aminomethyltransferase (B7GH71; by sequence model)
- Aquifex aeolicus (strain VF5): gcvT, Aminomethyltransferase (O67441; by sequence model)
- Arabidopsis thaliana (Mouse-ear cress): GDCST, Aminomethyltransferase, mitochondrial (O65396)
- Bacillus anthracis: gcvT, Aminomethyltransferase (Q81M06; by sequence model)
- Bacillus anthracis (strain A0248): gcvT, Aminomethyltransferase (C3P8D5; by sequence model)
- Bacillus anthracis (strain CDC 684 / NRRL 3495): gcvT, Aminomethyltransferase (C3LKQ4; by sequence model)
- Bacillus cereus (strain 03BB102): gcvT, Aminomethyltransferase (C1ERV0; by sequence model)
- Bacillus cereus (strain AH187): gcvT, Aminomethyltransferase (B7HNZ1; by sequence model)
- Bacillus cereus (strain AH820): gcvT, Aminomethyltransferase (B7JMV1; by sequence model)
- Bacillus cereus (strain ATCC 10987 / NRS 248): gcvT, Aminomethyltransferase (Q730W1; by sequence model)
- Bacillus cereus (strain ATCC 14579 / DSM 31 / CCUG 7414 / JCM 2152 / NBRC 15305 / NCIMB 9373 / NCTC 2599 / NRRL B-3711): gcvT, Aminomethyltransferase (Q818M3; by sequence model)
- Bacillus cereus (strain B4264): gcvT, Aminomethyltransferase (B7HBA0; by sequence model)
- Bacillus cereus (strain G9842): gcvT, Aminomethyltransferase (B7IXL4; by sequence model)
- Bacillus cereus (strain Q1): gcvT, Aminomethyltransferase (B9IXL9; by sequence model)
- Bacillus cereus (strain ZK / E33L): gcvT, Aminomethyltransferase (Q634V6; by sequence model)
- Bacillus cytotoxicus (strain DSM 22905 / CIP 110041 / 391-98 / NVH 391-98): gcvT, Aminomethyltransferase (A7GSN8; by sequence model)
- Bacillus licheniformis (strain ATCC 14580 / DSM 13 / JCM 2505 / CCUG 7422 / NBRC 12200 / NCIMB 9375 / NCTC 10341 / NRRL NRS-1264 / Gibson 46): gcvT, Aminomethyltransferase (Q65HF9; by sequence model)
- Bacillus mycoides (strain KBAB4) (Bacillus weihenstephanensis): gcvT, Aminomethyltransferase (A9VH12; by sequence model)
- Bacillus pumilus (strain SAFR-032): gcvT, Aminomethyltransferase (A8FF41; by sequence model)
- Bacillus subtilis (strain 168): gcvT, Aminomethyltransferase (P54378; by sequence model)
- Bacillus thuringiensis (strain Al Hakam): gcvT, Aminomethyltransferase (A0RIL1; by sequence model)
- Bacillus thuringiensis subsp. konkukian (strain 97-27): gcvT, Aminomethyltransferase (Q6HDT6; by sequence model)
- Bacillus velezensis (strain DSM 23117 / BGSC 10A6 / LMG 26770 / FZB42) (Bacillus amyloliquefaciens subsp. plantarum): gcvT, Aminomethyltransferase (A7Z6M4; by sequence model)
- Bacteroides fragilis (strain ATCC 25285 / DSM 2151 / CCUG 4856 / JCM 11019 / LMG 10263 / NCTC 9343 / Onslow / VPI 2553 / EN-2): gcvT, Aminomethyltransferase (Q5LFT6; by sequence model)
- Bacteroides fragilis (strain YCH46): gcvT, Aminomethyltransferase (Q64WS3; by sequence model)
- Bacteroides thetaiotaomicron (strain ATCC 29148 / DSM 2079 / JCM 5827 / CCUG 10774 / NCTC 10582 / VPI-5482 / E50): gcvT, Aminomethyltransferase (Q89YZ6; by sequence model)
- Bdellovibrio bacteriovorus (strain ATCC 15356 / DSM 50701 / NCIMB 9529 / HD100): gcvT, Aminomethyltransferase (Q6MQ03; by sequence model)
- Bordetella avium (strain 197N): gcvT, Aminomethyltransferase (Q2KYM2; by sequence model)
- Bordetella bronchiseptica (strain ATCC BAA-588 / NCTC 13252 / RB50) (Alcaligenes bronchisepticus): gcvT, Aminomethyltransferase (Q7WP31; by sequence model)
- Bordetella parapertussis (strain 12822 / ATCC BAA-587 / NCTC 13253): gcvT, Aminomethyltransferase (Q7W1C6; by sequence model)
- Bordetella pertussis (strain Tohama I / ATCC BAA-589 / NCTC 13251): gcvT, Aminomethyltransferase (Q7W0E5; by sequence model)
- Bordetella petrii (strain ATCC BAA-461 / DSM 12804 / CCUG 43448 / CIP 107267 / Se-1111R): gcvT, Aminomethyltransferase (A9I7L6; by sequence model)
- Bos taurus (Bovine): AMT, Aminomethyltransferase, mitochondrial (P25285; by similarity)
- Burkholderia ambifaria (strain MC40-6): gcvT, Aminomethyltransferase (B1YQQ3; by sequence model)
- Burkholderia cenocepacia (strain ATCC BAA-245 / DSM 16553 / LMG 16656 / NCTC 13227 / J2315 / CF5610) (Burkholderia cepacia (strain J2315)): gcvT, Aminomethyltransferase (B4EF28; by sequence model)
- Burkholderia lata (strain ATCC 17760 / DSM 23089 / LMG 22485 / NCIMB 9086 / R18194 / 383): gcvT, Aminomethyltransferase (Q39KT9; by sequence model)
- Burkholderia mallei (strain ATCC 23344): gcvT, Aminomethyltransferase (Q62FM9; by sequence model)
- Burkholderia mallei (strain NCTC 10229): gcvT, Aminomethyltransferase (A2S6F4; by sequence model)
- Burkholderia mallei (strain NCTC 10247): gcvT, Aminomethyltransferase (A3MQP5; by sequence model)
- Burkholderia multivorans (strain ATCC 17616 / 249): gcvT, Aminomethyltransferase (A9ACU5; by sequence model)
- Burkholderia orbicola (strain MC0-3): gcvT, Aminomethyltransferase (B1JSZ4; by sequence model)
- Burkholderia pseudomallei (strain 1106a): gcvT, Aminomethyltransferase (A3P0U5; by sequence model)
- Burkholderia pseudomallei (strain 668): gcvT, Aminomethyltransferase (A3NEZ8; by sequence model)
- Burkholderia pseudomallei (strain K96243): gcvT, Aminomethyltransferase (Q63PL4; by sequence model)
- Burkholderia vietnamiensis (strain G4 / LMG 22486) (Burkholderia cepacia (strain R1808)): gcvT, Aminomethyltransferase (A4JA71; by sequence model)
- Caldanaerobacter subterraneus subsp. tengcongensis (strain DSM 15242 / JCM 11007 / NBRC 100824 / MB4) (Thermoanaerobacter tengcongensis): gcvT, Aminomethyltransferase (Q8RCV9; by sequence model)
- Canis lupus familiaris (Dog) (Canis familiaris): AMT, Aminomethyltransferase, mitochondrial (Q9TSZ7; by similarity)
- Carboxydothermus hydrogenoformans (strain ATCC BAA-161 / DSM 6008 / Z-2901): gcvT, Aminomethyltransferase (Q3AET7; by sequence model)
- Cellvibrio japonicus (strain Ueda107) (Pseudomonas fluorescens subsp. cellulosa): gcvT, Aminomethyltransferase (B3PI82; by sequence model)
- Chlorobaculum parvum (strain DSM 263 / NCIMB 8327) (Chlorobium vibrioforme subsp. thiosulfatophilum): gcvT, Aminomethyltransferase (B3QLF1; by sequence model)
- Chlorobaculum tepidum (strain ATCC 49652 / DSM 12025 / NBRC 103806 / TLS) (Chlorobium tepidum): gcvT, Aminomethyltransferase (Q8KBJ9; by sequence model)
- Chlorobium chlorochromatii (strain CaD3): gcvT, Aminomethyltransferase (Q3AQ17; by sequence model)
- Chlorobium limicola (strain DSM 245 / NBRC 103803 / 6330): gcvT, Aminomethyltransferase (B3EFX7; by sequence model)
- Chlorobium luteolum (strain DSM 273 / BCRC 81028 / 2530) (Pelodictyon luteolum): gcvT, Aminomethyltransferase (Q3B5U7; by sequence model)
- Chlorobium phaeobacteroides (strain DSM 266 / SMG 266 / 2430): gcvT, Aminomethyltransferase (A1BI02; by sequence model)
- Chlorobium phaeovibrioides (strain DSM 265 / 1930) (Prosthecochloris vibrioformis (strain DSM 265)): gcvT, Aminomethyltransferase (A4SDB4; by sequence model)
- Chloroherpeton thalassium (strain ATCC 35110 / GB-78): gcvT, Aminomethyltransferase (B3QV24; by sequence model)
- Chromobacterium violaceum (strain ATCC 12472 / DSM 30191 / JCM 1249 / CCUG 213 / NBRC 12614 / NCIMB 9131 / NCTC 9757 / MK): gcvT, Aminomethyltransferase (Q7NSJ3; by sequence model)
- Citrobacter koseri (strain ATCC BAA-895 / CDC 4225-83 / SGSC4696): gcvT, Aminomethyltransferase (A8APB4; by sequence model)
- Clostridium botulinum (strain 657 / Type Ba4): gcvT, Aminomethyltransferase (C3L1M5; by sequence model)
- Clostridium botulinum (strain ATCC 19397 / Type A): gcvT, Aminomethyltransferase (A7FRV3; by sequence model)
- Clostridium botulinum (strain Kyoto / Type A2): gcvT, Aminomethyltransferase (C1FTW3; by sequence model)
- Clostridium botulinum (strain Langeland / NCTC 10281 / Type F): gcvT, Aminomethyltransferase (A7GB83; by sequence model)
- Clostridium botulinum (strain Loch Maree / Type A3): gcvT, Aminomethyltransferase (B1KWD5; by sequence model)
- Clostridium botulinum (strain Okra / Type B1): gcvT, Aminomethyltransferase (B1IEV3; by sequence model)
- Colwellia psychrerythraea (strain 34H / ATCC BAA-681) (Vibrio psychroerythus): gcvT, Aminomethyltransferase (Q486J8; by sequence model)
- Corynebacterium aurimucosum (strain ATCC 700975 / DSM 44827 / CIP 107346 / CN-1) (Corynebacterium nigricans): gcvT, Aminomethyltransferase (C3PHK3; by sequence model)
- Corynebacterium jeikeium (strain K411): gcvT, Aminomethyltransferase (Q4JXU5; by sequence model)
- Coxiella burnetii (strain RSA 493 / Nine Mile phase I): gcvT, Aminomethyltransferase (Q83B06; by sequence model)
- Cronobacter sakazakii (strain ATCC BAA-894) (Enterobacter sakazakii): gcvT, Aminomethyltransferase (A7MR82; by sequence model)
- Cupriavidus metallidurans (strain ATCC 43123 / DSM 2839 / NBRC 102507 / CH34) (Ralstonia metallidurans): gcvT, Aminomethyltransferase (Q1LHM4; by sequence model)
- Cupriavidus necator (strain ATCC 17699 / DSM 428 / KCTC 22496 / NCIMB 10442 / H16 / Stanier 337) (Ralstonia eutropha): gcvT, Aminomethyltransferase (Q0K5P5; by sequence model)
- Cupriavidus pinatubonensis (strain JMP 134 / LMG 1197) (Cupriavidus necator (strain JMP 134)): gcvT, Aminomethyltransferase (Q46VZ7; by sequence model)
- Cupriavidus taiwanensis (strain DSM 17343 / BCRC 17206 / CCUG 44338 / CIP 107171 / LMG 19424 / R1) (Ralstonia taiwanensis (strain LMG 19424)): gcvT, Aminomethyltransferase (B3R7J7; by sequence model)
- Cutibacterium acnes (strain DSM 16379 / KPA171202) (Propionibacterium acnes): gcvT, Aminomethyltransferase (Q6A9R6; by sequence model)
- Dechloromonas aromatica (strain RCB): gcvT, Aminomethyltransferase (Q47D83; by sequence model)
- Deinococcus deserti (strain DSM 17065 / CIP 109153 / LMG 22923 / VCD115): gcvT, Aminomethyltransferase (C1D0F7; by sequence model)
- Desulfitobacterium hafniense (strain DSM 10664 / DCB-2): gcvT, Aminomethyltransferase (B8FT33; by sequence model)
- Desulfitobacterium hafniense (strain Y51): gcvT, Aminomethyltransferase (Q24TH3; by sequence model)
- Desulforamulus reducens (strain ATCC BAA-1160 / DSM 100696 / MI-1) (Desulfotomaculum reducens): gcvT, Aminomethyltransferase (A4J2F6; by sequence model)
- Dictyostelium discoideum (Social amoeba): gcvT, Aminomethyltransferase, mitochondrial (Q54DD3)
- Edwardsiella ictaluri (strain 93-146): gcvT, Aminomethyltransferase (C5BAT2; by sequence model)
- Enterobacter sp. (strain 638): gcvT, Aminomethyltransferase (A4WE57; by sequence model)
- Erwinia tasmaniensis (strain DSM 17950 / CFBP 7177 / CIP 109463 / NCPPB 4357 / Et1/99): gcvT, Aminomethyltransferase (B2VF35; by sequence model)
- Escherichia coli (strain 55989 / EAEC): gcvT, Aminomethyltransferase (B7LF91; by sequence model)
- Escherichia coli (strain ATCC 8739 / DSM 1576 / NBRC 3972 / NCIMB 8545 / WDCM 00012 / Crooks): gcvT, Aminomethyltransferase (B1IT97; by sequence model)
- Escherichia coli (strain K12 / MC4100 / BW2952): gcvT, Aminomethyltransferase (C5A0H7; by sequence model)
- Escherichia coli (strain K12): gcvT, Aminomethyltransferase (P27248; by sequence model)
- Escherichia coli (strain SE11): gcvT, Aminomethyltransferase (B6I738; by sequence model)
- Escherichia coli (strain SMS-3-5 / SECEC): gcvT, Aminomethyltransferase (B1LDA5; by sequence model)
- Escherichia coli (strain UTI89 / UPEC): gcvT, Aminomethyltransferase (Q1R7C6; by sequence model)
- Escherichia coli O127:H6 (strain E2348/69 / EPEC): gcvT, Aminomethyltransferase (B7UHV3; by sequence model)
- Escherichia coli O139:H28 (strain E24377A / ETEC): gcvT, Aminomethyltransferase (A7ZR14; by sequence model)
- Escherichia coli O157:H7: gcvT, Aminomethyltransferase (Q8XD32; by sequence model)
- Escherichia coli O157:H7 (strain EC4115 / EHEC): gcvT, Aminomethyltransferase (B5YQ97; by sequence model)
- Escherichia coli O17:K52:H18 (strain UMN026 / ExPEC): gcvT, Aminomethyltransferase (B7N7E8; by sequence model)
- Escherichia coli O45:K1 (strain S88 / ExPEC): gcvT, Aminomethyltransferase (B7MM91; by sequence model)
- Escherichia coli O6:H1 (strain CFT073 / ATCC 700928 / UPEC): gcvT, Aminomethyltransferase (Q8FE65; by sequence model)
- Escherichia coli O7:K1 (strain IAI39 / ExPEC): gcvT, Aminomethyltransferase (B7NHW6; by sequence model)
- Escherichia coli O8 (strain IAI1): gcvT, Aminomethyltransferase (B7LYG9; by sequence model)
- Escherichia coli O81 (strain ED1a): gcvT, Aminomethyltransferase (B7MZ57; by sequence model)
- Escherichia coli O9:H4 (strain HS): gcvT, Aminomethyltransferase (A8A446; by sequence model)
- Escherichia fergusonii (strain ATCC 35469 / DSM 13698 / CCUG 18766 / IAM 14443 / JCM 21226 / LMG 7866 / NBRC 102419 / NCTC 12128 / CDC 0568-73): gcvT, Aminomethyltransferase (B7LPB9; by sequence model)
- Exiguobacterium artemiae (strain DSM 17290 / CCUG 55495 / CIP 109462 / JCM 13490 / 255-15) (Exiguobacterium sibiricum): gcvT, Aminomethyltransferase (B1YLN6; by sequence model)
- Flaveria anomala (Yellowtops): GDCST, Aminomethyltransferase, mitochondrial (O49849)
- Flaveria pringlei: GDCST, Aminomethyltransferase, mitochondrial (P49363)
- Flaveria trinervia (Clustered yellowtops) (Oedera trinervia): GDCST, Aminomethyltransferase, mitochondrial (O23936)
- Flavobacterium psychrophilum (strain ATCC 49511 / DSM 21280 / CIP 103535 / JIP02/86): gcvT, Aminomethyltransferase (A6GXW3; by sequence model)
- Francisella philomiragia subsp. philomiragia (strain ATCC 25017 / CCUG 19701 / FSC 153 / O#319-036): gcvT, Aminomethyltransferase (B0TZJ8; by sequence model)
- Francisella tularensis subsp. holarctica (strain FTNF002-00 / FTA): gcvT, Aminomethyltransferase (A7NAH6; by sequence model)
- Francisella tularensis subsp. holarctica (strain LVS): gcvT, Aminomethyltransferase (Q2A4V3; by sequence model)
- Francisella tularensis subsp. holarctica (strain OSU18): gcvT, Aminomethyltransferase (Q0BN73; by sequence model)
- Francisella tularensis subsp. mediasiatica (strain FSC147): gcvT, Aminomethyltransferase (B2SFM1; by sequence model)
- Francisella tularensis subsp. novicida (strain ATCC 15482 / CCUG 33449 / U112): gcvT, Aminomethyltransferase (A0Q585; by sequence model)
- Francisella tularensis subsp. tularensis (strain FSC 198): gcvT, Aminomethyltransferase (Q14J42; by sequence model)
- Francisella tularensis subsp. tularensis (strain SCHU S4 / Schu 4): gcvT, Aminomethyltransferase (Q5NHP0; by sequence model)
- Francisella tularensis subsp. tularensis (strain WY96-3418): gcvT, Aminomethyltransferase (A4IZK8; by sequence model)
- Frankia alni (strain DSM 45986 / CECT 9034 / ACN14a): gcvT, Aminomethyltransferase (Q0RFF6; by sequence model)
- Geobacillus kaustophilus (strain HTA426): gcvT, Aminomethyltransferase (Q5KX76; by sequence model)
- Geobacillus sp. (strain WCH70): gcvT, Aminomethyltransferase (C5D4A2; by sequence model)
- Geobacillus thermodenitrificans (strain NG80-2): gcvT, Aminomethyltransferase (A4IQV5; by sequence model)
- Gloeobacter violaceus (strain ATCC 29082 / PCC 7421): gcvT, Aminomethyltransferase (Q7NFJ5; by sequence model)
- Halalkalibacterium halodurans (strain ATCC BAA-125 / DSM 18197 / FERM 7344 / JCM 9153 / C-125) (Bacillus halodurans): gcvT, Aminomethyltransferase (Q9K934; by sequence model)
- Haloarcula marismortui (strain ATCC 43049 / DSM 3752 / JCM 8966 / VKM B-1809) (Halobacterium marismortui): gcvT, Probable aminomethyltransferase (Q5V230; by sequence model)
- Halobacterium salinarum (strain ATCC 29341 / DSM 671 / R1): gcvT, Probable aminomethyltransferase (B0R5Y8; by sequence model)
- Halobacterium salinarum (strain ATCC 700922 / JCM 11081 / NRC-1) (Halobacterium halobium): gcvT, Probable aminomethyltransferase (Q9HPJ7; by sequence model)
- Halorhodospira halophila (strain DSM 244 / SL1) (Ectothiorhodospira halophila (strain DSM 244 / SL1)): gcvT, Aminomethyltransferase (A1WWA3; by sequence model)
- Halothermothrix orenii (strain H 168 / OCM 544 / DSM 9562): gcvT, Aminomethyltransferase (B8D1D7; by sequence model)
- Herpetosiphon aurantiacus (strain ATCC 23779 / DSM 785 / 114-95): gcvT, Aminomethyltransferase (A9B2Q5; by sequence model)
- Idiomarina loihiensis (strain ATCC BAA-735 / DSM 15497 / L2-TR): gcvT, Aminomethyltransferase (Q5QVA8; by sequence model)
- Klebsiella pneumoniae subsp. pneumoniae (strain ATCC 700721 / MGH 78578): gcvT, Aminomethyltransferase (A6TDR7; by sequence model)
- Koribacter versatilis (strain Ellin345): gcvT, Aminomethyltransferase (Q1INT8; by sequence model)
- Legionella pneumophila (strain Corby): gcvT, Aminomethyltransferase (A5I9T7; by sequence model)
- Legionella pneumophila (strain Lens): gcvT, Aminomethyltransferase (Q5X0A4; by sequence model)
- Legionella pneumophila (strain Paris): gcvT, Aminomethyltransferase (Q5X8W1; by sequence model)
- Legionella pneumophila subsp. pneumophila (strain Philadelphia 1 / ATCC 33152 / DSM 7513): gcvT, Aminomethyltransferase (Q5ZZ93; by sequence model)
- Leptospira biflexa serovar Patoc (strain Patoc 1 / ATCC 23582 / Paris): gcvT, Aminomethyltransferase (B0SQA1; by sequence model)
- Leptospira biflexa serovar Patoc (strain Patoc 1 / Ames): gcvT, Aminomethyltransferase (B0SGN8; by sequence model)
- Leptospira borgpetersenii serovar Hardjo-bovis (strain JB197): gcvT, Aminomethyltransferase (Q04PM9; by sequence model)
- Leptospira borgpetersenii serovar Hardjo-bovis (strain L550): gcvT, Aminomethyltransferase (Q055P6; by sequence model)
- Leptospira interrogans serogroup Icterohaemorrhagiae serovar Lai (strain 56601): gcvT, Aminomethyltransferase (Q8F935; by sequence model)
- Leptospira interrogans serogroup Icterohaemorrhagiae serovar copenhageni (strain Fiocruz L1-130): gcvT, Aminomethyltransferase (Q72VI6; by sequence model)
- Listeria innocua serovar 6a (strain ATCC BAA-680 / CLIP 11262): gcvT, Aminomethyltransferase (Q92C06; by sequence model)
- Listeria monocytogenes serotype 4a (strain HCC23): gcvT, Aminomethyltransferase (B8DFY0; by sequence model)
- Listeria monocytogenes serotype 4b (strain CLIP80459): gcvT, Aminomethyltransferase (C1L2Q4; by sequence model)
- Listeria monocytogenes serotype 4b (strain F2365): gcvT, Aminomethyltransferase (Q71ZX4; by sequence model)
- Listeria monocytogenes serovar 1/2a (strain ATCC BAA-679 / EGD-e): gcvT, Aminomethyltransferase (Q8Y7D5; by sequence model)
- Listeria welshimeri serovar 6b (strain ATCC 35897 / DSM 20650 / CCUG 15529 / CIP 8149 / NCTC 11857 / SLCC 5334 / V8): gcvT, Aminomethyltransferase (A0AIE9; by sequence model)
- Lysinibacillus sphaericus (strain C3-41): gcvT, Aminomethyltransferase (B1HSN7; by sequence model)
- Mesembryanthemum crystallinum (Common ice plant) (Cryophytum crystallinum): GDCST, Aminomethyltransferase, mitochondrial (P93256)
- Methylococcus capsulatus (strain ATCC 33009 / NCIMB 11132 / Bath): gcvT, Aminomethyltransferase (Q60BW3; by sequence model)
- Moorella thermoacetica (strain ATCC 39073 / JCM 9320): gcvT, Aminomethyltransferase (Q2RH46; by sequence model)
